# CD19-Vav-PI 3-kinase (p85 subunit) complex

Organism: Homo sapiens

## Subunits
B-lymphocyte antigen CD19 (CD19, UniProt P15391). Assembles with the antigen receptor of B-lymphocytes in order to decrease the threshold for antigen receptor-dependent stimulation.
Phosphatidylinositol 3-kinase regulatory subunit alpha (PIK3R1, UniProt P27986). Binds to activated (phosphorylated) protein-Tyr kinases, through its SH2 domain, and acts as an adapter, mediating the association of the p110 catalytic unit to the plasma membrane. Necessary for the insulin-stimulated increase in glucose uptake and glycogen synthesis in insulin-sensitive tissues
Proto-oncogene vav (VAV1, UniProt P15498). Couples tyrosine kinase signals with the activation of the Rho/Rac GTPases, thus leading to cell differentiation and/or proliferation.